Pathway: L-arabinose degradation via L-arabinono-1,4-lactone pathway
Organism: Haloferax volcanii (strain ATCC 29605 / DSM 3757 / JCM 8879 / NBRC 14742 / NCIMB 2012 / VKM B-1768 / DS2) (Halobacterium volcanii)

Class: Carbohydrate degradation

Member: L-arabinose 1-dehydrogenase (NAD(P)(+)), gene xacB (HVO_B0032), UniProt D4GP33, EC 1.1.1.376
  alpha-L-arabinopyanose + NAD(+) = L-arabinono-1,4-lactone + NADH + H(+) [RHEA:17925] PMID:23949136
  alpha-L-arabinopyanose + NADP(+) = L-arabinono-1,4-lactone + NADPH + H(+) [RHEA:42664] PMID:23949136
  Function: L-AraDH initiates the degradation of L-arabinose. Catalyzes the NAD(P)(+)-dependent conversion of L-arabinose to L-arabino-gamma-lactone. It is highly specific for L-arabinose as substrate and can use both NADP(+) and NAD(+) as electron acceptor, with a slight preference for NADP(+).
  Evidence for the pathway: curator inference (PMID:23949136)
